PARP14: innate immunity interactions
Curated in InnateDB. Organism: Homo sapiens.

- PARP14 interacts with POLR2F (transcriptional regulation; PARP14 dna). chromatin immunoprecipitation assay, lymphocyte, Burkitt lymphoma cell line, PMID 23994473